echinatin biosynthesis (MetaCyc pathway; reactions matched in BKMS-react)

1. S-adenosyl-L-methionine + licodione = S-adenosyl-L-homocysteine + 2'-O-methyllicodione
   enzyme: licodione 2'-O-methyltransferase (EC 2.1.1.65)
   note: natural substrates
   ids: KEGG R03623; MetaCyc LICODIONE-2-O-METHYLTRANSFERASE-RXN; BRENDA BR43908
2. 4,2',4'-trihydroxychalcone = (2S)-4',7-dihydroxyflavanone
   enzyme: chalcone isomerase (EC 5.5.1.6) [Arabidopsis thaliana CHI1, CHI2, CHI3]
   note: chalcone isomerase; Functional and structural studies have indicated that chalcone isomerase, catalyzing the first step towards isoflavonoids, accelerates the stereochemically defined intramolecular cyclization of chalcones into biologically active (2S)-flavanones by selectively binding an ionized chalcone in a conformation conducive to ring closure in a diffusion-controlled reaction.; natural substrates
   ids: KEGG R06556; MetaCyc RXN-3221; SABIO-RK 6132; BRENDA BS1265,BS379031,BS444831
3. (2S)-liquiritigenin + reduced [NADPH-hemoprotein reductase] + dioxygen = 2-hydroxyliquiritigenin + oxidized [NADPH-hemoprotein reductase] + H2O
   enzyme: flavanone 2-hydroxylase (EC 1.14.14.162)
   note: natural substrates, generic, protein
   ids: MetaCyc RXN-19660
4. 2'-O-methyllicodione = echinatin
   enzyme: no enzyme assigned
   note: natural substrates
   ids: MetaCyc RXN-10848
5. 2-hydroxyliquiritigenin = licodione + H+
   enzyme: no enzyme assigned
   note: natural substrates
   ids: MetaCyc RXN-19661
Gene names in square brackets are Swiss-Prot proteins with that EC number.